Pyruvate metabolism in Lacticaseibacillus casei
Subsystem of Koduru2022 - Lactobacillus casei subsp. casei ATCC 393 (BioModels MODEL2210190001), a genome-scale metabolic model of Lacticaseibacillus casei. It holds 21 reactions and 30 genes.

1. alcohol dehydrogenase (ethanol: NAD) (ALCD2x), EC 1.1.1.1
   Ethanol + NAD+ <-> Acetaldehyde + H+ + NADH  (cytoplasm)
   Genes: COBRAProtein44

2. acetaldehyde dehydrogenase (acetylating) (ACALD), EC 1.2.1.10
   Acetaldehyde + CoA + NAD+ <-> Acetyl-CoA + H+ + NADH  (cytoplasm)
   Genes: COBRAProtein44

3. pyruvate dehydrogenase (dihydrolipoamide) reversible (PDHbr), EC 2.3.1.12
   S-Acetyldihydrolipoamide + CoA <-> Acetyl-CoA + Dihydrolipoamide  (cytoplasm)
   Genes: COBRAProtein59

4. Formate C-acetyltransferase (PFL), EC 2.3.1.54
   CoA + Pyruvate <-> Acetyl-CoA + Formate  (cytoplasm)
   Genes: (COBRAProtein443 and COBRAProtein442) or COBRAProtein444

5. phosphotransacetylase (PTAr), EC 2.3.1.8
   Acetyl-CoA + Phosphate <-> Acetyl phosphate + CoA  (cytoplasm)
   Genes: COBRAProtein497

6. acylphosphatase (ACYP_2), EC 3.6.1.7
   Acetyl phosphate + H2O -> Acetate + H+ + Phosphate  (cytoplasm)
   Genes: COBRAProtein66

7. acetate CoA ligase (ACS), EC 6.2.1.1
   Acetate + ATP + CoA -> Acetyl-CoA + AMP + Diphosphate  (cytoplasm)
   Genes: COBRAProtein575

8. Pyruvate dehydrogenase (dihydrolipoamide dehydrogenase) reversible (PDHcr), EC 1.8.1.4
   Dihydrolipoamide + NAD+ <-> H+ + Lipoamide + NADH  (cytoplasm)
   Genes: COBRAProtein60

9. pyruvate dehydrogenase (acetyl-transferring) (PDHa), EC 1.2.4.1
   H+ + Lipoamide + Pyruvate -> S-Acetyldihydrolipoamide + CO2  (cytoplasm)
   Genes: COBRAProtein58 and COBRAProtein57

10. aldehyde dehydrogenase (acetaldehyde, NAD) (ALDD2x), EC 1.2.1.3
   Acetaldehyde + H2O + NAD+ -> Acetate + 2 H+ + NADH  (cytoplasm)
   Genes: COBRAProtein530

11. D-lactate dehydrogenase (LDH_D), EC 1.1.1.28
   D-Lactate + NAD+ <-> H+ + NADH + Pyruvate  (cytoplasm)
   Genes: COBRAProtein370 or COBRAProtein371

12. L-lactate dehydrogenase (LDH_L), EC 1.1.1.27
   L-Lactate + NAD+ <-> H+ + NADH + Pyruvate  (cytoplasm)
   Genes: COBRAProtein375 or COBRAProtein374 or COBRAProtein373 or COBRAProtein372

13. pyruvate carboxylase (PC), EC 6.4.1.1
   ATP + Bicarbonate + Pyruvate -> ADP + H+ + Oxaloacetate + Phosphate  (cytoplasm)
   Genes: COBRAProtein438

14. oxaloacetate decarboxylase (OAADC), EC 4.1.1.3
   H+ + Oxaloacetate -> CO2 + Pyruvate  (cytoplasm)
   Genes: COBRAProtein431 and COBRAProtein381 and COBRAProtein430

15. phosphoenolpyruvate synthase (PPS), EC 2.7.9.2
   ATP + H2O + Pyruvate -> AMP + 2 H+ + Phosphoenolpyruvate + Phosphate  (cytoplasm)
   Genes: COBRAProtein477

16. pyruvate, phosphate dikinase (PPDK), EC 2.7.9.1
   ATP + Phosphate + Pyruvate <-> AMP + H+ + Phosphoenolpyruvate + Diphosphate  (cytoplasm)
   Genes: COBRAProtein670

17. pyruvate oxidase (PYROX), EC 1.2.3.3
   H+ + O2 + Phosphate + Pyruvate -> Acetyl phosphate + CO2 + Hydrogen peroxide  (cytoplasm)
   Genes: COBRAProtein510 or COBRAProtein509 or COBRAProtein508

18. phosphoenolpyruvate carboxykinase (PPCK), EC 4.1.1.49
   ATP + Oxaloacetate -> ADP + CO2 + Phosphoenolpyruvate  (cytoplasm)
   Genes: COBRAProtein473

19. D-lactate oxidase (LOXD), EC 1.13.12.4
   D-Lactate + O2 -> Hydrogen peroxide + Pyruvate  (cytoplasm)
   Genes: COBRAProtein377

20. L-lactate oxidase (LOXL), EC 1.13.12.4
   L-Lactate + O2 -> Hydrogen peroxide + Pyruvate  (cytoplasm)
   Genes: COBRAProtein581

21. malic enzyme (NADP) (ME2), EC 1.1.1.40
   L-Malate + NADP+ -> CO2 + NADPH + Pyruvate  (cytoplasm)
   Genes: COBRAProtein381